Reaction: a cis-keto-C60-meroacyl-adenylate + 2-carboxyhexacosanoyl-CoA + RH = CO2 + a 3-oxo-C86-cis-keto-mycolate-[pks13] + CoA + AMP
Not balanced or not checked.
Compounds:
- a cis-keto-C60-meroacyl-adenylate (MNXM11198; metacycM:CPD1G-360), C70H127N5O9P, charge -1, SMILES CCCCCCCCCCCCCCCCCCC(C)C(=O)CCCCCCCCCCCCCCCCC1CC1CCCCCCCCCCCCCCCCCCCC(=O)OP(=O)([O-])OC[C@H]1O[C@@H](N2C=NC3=C(N)N=CN=C32)[C@H](O)[C@@H]1O
- 2-carboxyhexacosanoyl-CoA (MNXM5459; chebi:83578), C48H81N7O19P3S, charge -5, SMILES CCCCCCCCCCCCCCCCCCCCCCCCC(C(=O)[O-])C(=O)SCCNC(=O)CCNC(=O)[C@H](O)C(C)(C)COP(=O)([O-])OP(=O)([O-])OC[C@H]1O[C@@H](N2C=NC3=C2N=CN=C3N)[C@H](O)[C@@H]1OP(=O)([O-])[O-]
- RH (MNXM730255; seedM:cpd11855), *, charge 0, SMILES [*]
- CO2 (MNXM13; chebi:16526), CO2, charge 0, SMILES O=C=O
- a 3-oxo-C86-cis-keto-mycolate-[pks13] (MNXM725954; metacycM:3-oxo-C86-cis-keto-mycolate-pks13), C86H165O3*, charge 0, SMILES [*]C(=O)C(CCCCCCCCCCCCCCCCCCCCCCCCCC)C(=O)CCCCCCCCCCCCCCCCCC1CC1CCCCCCCCCCCCCCCCC(=O)C(C)CCCCCCCCCCCCCCCCCC
- CoA (MNXM727276; chebi:57287), C21H32N7O16P3S, charge -4, SMILES CC(C)(COP(=O)([O-])OP(=O)([O-])OC[C@H]1O[C@@H](N2C=NC3=C2N=CN=C3N)[C@H](O)[C@@H]1OP(=O)([O-])[O-])[C@@H](O)C(=O)NCCC(=O)NCCS
- AMP (MNXM728294; chebi:456215), C10H12N5O7P, charge -2, SMILES NC1=NC=NC2=C1N=CN2[C@@H]1O[C@H](COP(=O)([O-])[O-])[C@@H](O)[C@H]1O

The same reaction in each source database:
- ModelSEED: RH + 2-carboxyl-cerotoyl-CoA + CPD1G-360 = CoA + CO2 + AMP + H+ + 3-oxo-C86-cis-keto-mycolate-pks13

Names: cis-keto-meroacyl-AMP transferase

Source identifiers: ModelSEED rxn46526
MetaNetX MNXR186922
